Pathway figure: Unlocking plant metabolic diversity: A (pan)-genomic view
Paper: Unlocking plant metabolic diversity: A (pan)-genomic view. Xuan Zhou, et al. Plant Commun. 2022 Mar 14;3(2):100300. PMC9073316, F1

Caption: Whole genome duplication (WGD) underlies metabolic diversification in plants.WGD-associated metabolic diversification has been found for various classes of compounds in plants. The CYP79 gene family expansion that originated from the second major WGD of Brassicales laid the foundation for glucosinolate diversity in Brassicaceae (e.g. Arabidopsis thaliana) (; ). The differential accumulation of oleic and linoleic acids produced in olive (Olea europaea) compared with the closely related oil crop sesame is due in part to the divergence of the fatty acid desaturase FAD2 gene, generated by WGD (). N-methylputrescine oxidase (MPO1), required for the biosynthesis of nicotine in Nicotiana attenuata, is proposed to have been generated via whole-genome triplication in Solanaceae (). In Papaver somniferum, three genes (T6ODM, CODM, and COR) are likely to have been duplicated via WGD, and their encoded enzymes catalyze the final steps of the morphine biosynthetic pathway (). Retention and co-option of WGD-generated sister pathways underlie the high levels of bioactive triterpenes in Eriobotrya japonica (loquat) ().
